TOP3 (SGD:S000004224)
GO-CAM causal activity model. Organism: Saccharomyces cerevisiae S288C.

Annotated activities:
- TOP3 has DNA topoisomerase activity [PMID 22885009]
- TOP3 has DNA topoisomerase type I (single strand cut, ATP-independent) activity [PMID 1324925]
- TOP3 acts in regulation of DNA recombination [PMID 1328869]
- TOP3 acts in telomere maintenance via telomerase [PMID 7708702]
- TOP3 acts in mitotic sister chromatid cohesion [PMID 17571075]
- TOP3 acts in DNA topological change [PMID 22885009]
- TOP3 acts in reciprocal meiotic recombination [PMID 1328869]
Other statements:
- TOP3 (part of RecQ family helicase-topoisomerase III complex) [PMID 15889139]